# (Man)3 (Ser/Thr)1
KEGG glycan G10641

Properties
Mass: 486.4 (Ser/Thr)
Composition: (Man)3 (Ser/Thr)1

Cross-references
CCSD
GlyTouCan: G62433MP
JCGGDB: JCGG-STR025961
